Reaction class: C1x-C1y:*-O1a:C8y+C8y-C8y+C8y
KEGG reaction class RC00274 (atom-type changes at the reaction centre, the different atoms and the matched atoms)

Substrate-product pairs
Fluoren-9-ol / Fluorene

Reactions
Fluorene + Oxygen + NADH + H+ <=> Fluoren-9-ol + NAD+ + H2O (R05422)

Pathways
Polycyclic aromatic hydrocarbon degradation (rn00624)
Metabolic pathways (rn01100)
Microbial metabolism in diverse environments (rn01120)

Orthologs
naphthalene 1,2-dioxygenase ferredoxin component (K14578)
naphthalene 1,2-dioxygenase subunit alpha [EC:1.14.12.12 1.14.12.23 1.14.12.24] (K14579)
naphthalene 1,2-dioxygenase subunit beta [EC:1.14.12.12 1.14.12.23 1.14.12.24] (K14580)
naphthalene 1,2-dioxygenase ferredoxin reductase component [EC:1.18.1.7] (K14581)
dibenzofuran dioxygenase subunit alpha [EC:1.14.12.-] (K14599)
dibenzofuran dioxygenase subunit beta [EC:1.14.12.-] (K14600)
